EC 3.1.3.76: lipid-phosphate phosphatase

Reaction catalysed:
- (9S,10S)-10-hydroxy-9-(phosphooxy)octadecanoate + H2O = (9S,10S)-9,10-dihydroxyoctadecanoate + phosphate
Other names: dihydroxy fatty acid phosphatase; hydroxy fatty acid phosphatase; hydroxy lipid phosphatase; soluble epoxide hydrolase
Comments:
- The enzyme from mammals is a bifunctional enzyme: the N-terminal domain exhibits lipid-phosphate-phosphatase activity and the C-terminal domain has the activity of EC 3.3.2.10.
- The best substrates for this enzyme are 10-hydroxy-9-(phosphonooxy)octadecanoates, with the threo- form being a better substrate than the erythro- form.
- The phosphatase activity is not found in plant EC 3.3.2.10 or in mammalian EC 3.3.2.9.
Class: Hydrolases (EC 3.-.-.-) > Acting on ester bonds (EC 3.1.-.-) > Phosphoric monoester hydrolases (EC 3.1.3.-)
Rhea reactions: (9S,10S)-10-hydroxy-9-(phosphooxy)octadecanoate + H2O = (9S,10S)-9,10-dihydroxyoctadecanoate + phosphate (RHEA:16537)
Cofactors recorded on its proteins: Mg(2+) (4)

Swiss-Prot proteins (4 in 4 organisms):
- Homo sapiens (Human): EPHX2 (P34913)
- Mus musculus (Mouse): Ephx2 (P34914)
- Rattus norvegicus (Rat): Ephx2 (P80299)
- Sus scrofa (Pig): EPHX2 (Q6Q2C2)
